Possible Homo sapiens genes, matched automatically to the figure's text: TTK, SMC4, CDK1, KIF11, NDC80, CENPE, NCAPG, SMC3, CENPU, NUF2, SI

Caption: PPI network and Path-Act-Network analyses. (A) The online Search Tool for the Retrieval of Interacting Genes/Proteins (version 11.0) was used to construct the PPI network. Each node represents all proteins produced by a single protein-coding gene locus. Coloured nodes represent differentially expressed genes and the first shell of interactors. Edges represent protein-protein associations. (B) Top 10 hub genes identified using the cytoHubba plugin app of Cytoscape using the degree calculation method. The redder the node color, the higher the ranking. (C) Path-Act-Network analysis showing the upstream and downstream associations of significant signaling pathways. Red represents pathways that are significant only for upregulated genes, while green represents pathways that are significant only for downregulated genes. PPI, protein-protein interaction.
Paper: Blocking the short isoform of augmenter of liver regeneration inhibits proliferation of human multiple myeloma U266 cells via the MAPK/STAT3/cell cycle signaling pathway. Wenqi Huang, et al. Oncol Lett. 2021 Mar;21(3):197. PMC7816290, F7
Pathway figure: PPI network and Path-Act-Network analyses
